Pathway: LPS lipid A biosynthesis
Organism: Clostridium botulinum (strain Alaska E43 / Type E3)

Class: Bacterial outer membrane biogenesis

Member: Bifunctional protein GlmU, gene glmU (CLH_0140), UniProt B2UXS6, EC 2.7.7.23, 2.3.1.157
  alpha-D-glucosamine 1-phosphate + acetyl-CoA = N-acetyl-alpha-D-glucosamine 1-phosphate + CoA + H(+) [RHEA:13725]
  N-acetyl-alpha-D-glucosamine 1-phosphate + UTP + H(+) = UDP-N-acetyl-alpha-D-glucosamine + diphosphate [RHEA:13509]
  Cofactors: Mg(2+)
  Location: Cytoplasm
  Function: Catalyzes the last two sequential reactions in the de novo biosynthetic pathway for UDP-N-acetylglucosamine (UDP-GlcNAc). The C-terminal domain catalyzes the transfer of acetyl group from acetyl coenzyme A to glucosamine-1-phosphate (GlcN-1-P) to produce N-acetylglucosamine-1-phosphate (GlcNAc-1-P), which is converted into UDP-GlcNAc by the transfer of uridine 5-monophosphate (from uridine 5-triphosphate), a reaction catalyzed by the N-terminal domain.
  Evidence for the pathway: by sequence model
